IST1 (SGD:S000005209)
Organism: Saccharomyces cerevisiae S288C
Type: Gene Ontology causal activity model

Annotated activities:
- IST1 acts in late endosome to vacuole transport via multivesicular body sorting pathway [PMID 18032584]
Other statements:
- IST1 (located in cytoplasm) [PMID 18032584]
- IST1 (located in endosome) [PMID 14562095]